Caption: Andrographis paniculata traditionally called as King of Bitters, Kalmegh, is a medicinal plant belongs to Acanthaceae family. It is widely distributed through Southeast Asia, China, West Indies, America, Thailand, Malaysia, and Japan. It has bitter taste and colourless appearance. A. paniculata is used in the world as ayurvedic and homeopathic medicine, consisting mainly flavonoids (flavone), polyphenols, terpenoids (diterpene, lactones, ent-labdane), xanthones, nocordioides. Several andrographolides and their derivatives have been demonstrated for immunostimulatory behaviours in two ways in recent decades: (1) Antigen specific response (antibodies are insane to keep bacteria entering), (2) Non-specific immune response (macrophage cell scavenger and capture invaders). Andrographolides and their derivatives also exhibit antiviral, anti-bacterial, anti-inflammatory, anti-platelet aggregation, anti-diabetic, anti-tumour, anti-microbial, hepatoprotective. Andrographolide (6) is the major chemical constituent in A. paniculata which is found mainly in leaves. It is chemically known as 3-alpha, 14, 15, 18-tetrahydroxy-5-beta, 9-betaH, 10-alpha-labda-8, 12-dien-16-oic acid gamma-lactone. In vitro studies of andrographolide show that, andrographolide decreases IL-12, TNF-alpha, NO, PGE2, COX-2, inducible nitric oxide synthase (iNOS) in microglia and macrophages, and also block LPS-induced iNOS and COX-2 bearing in RAW264.7 murine macrophage cell lines. Increasing the cytotoxic ability of lymphocytes is also seen in improving CD markers and the construction of TNF-alpha by andrographolide administration. Some other studies say that andrographolide enhances the antibody production and multiplication of human peripheral blood lymphocytes, cytokines and decreases delayed type hypersensitivity response. From the studies of insulinoma tumour, andrographolide shows crackdown of proinflammatory proteins bearing iNOS and COX-2 by blocking NF-κB binding to DNA, STAT-3 by down-regulation of cytokine 1 and 3 signalling. The andrographolide shows better activity on signalling pathways like TLR4/NF-κB for insulinoma tumour , and possess anti-cancer studies such as enhancement of cell differentiation, IL-2, IFN-c, tumour suppressor proteins P53 and P21. It also down regulates the cancer cell replication, relocation, cell-cycle arrest at G2/M phase and decreased E-selectin expression, JAK/STAT/NF-κB signalling pathway. ,,, Anti-viral studies of andrographolide shows enhancement of CD4+ T cells against HIV-1 infection and blocks dysregulation of cell cycle. They block the HIV virus by inhibiting HL2/3 adhesion to TZM-bl cells through andrographolide association between gp20 and CD4, CCR5, CXCR4. Other studies show down-regulation of herpes simplex virus, Epstein-Barr virus, Dengue virus 1, flavivirus and Pestivirus by andrographolide. Along with andrographolide, other constituents () such as neoandrographolide (7), isoandrographolide (8), skullcapflavone (9) which are mainly used to reduce inflammation by blocking inflammatory cytokines like IL-6, NO, IL-1beta in stimulated LPS- macrophages. Andrographolide and 14-deoxy 11, 12-didehydroandrographolide (10) show anti-oxidant activity by free radical scavenging effect and lipid peroxidation blocking impact. Some experimental studies show that there is a significant enhancement of catalase, superoxide dismutase, glutathione-s-transferase subsequently decrease lactate dehydrogenase, thiobarbituric acid reactive substance. ,, Some evidences show that the extract of andrographolide reduces the intensity and duration of cold. From a study, we came to understand that PHA-induced human peripheral lymphocytes andrographolide increase in lymphocytes multiplication and IL-2 production. Andrographolide demonstrates reduction in IL-2 development with concanavalin-A in vitro in the murine T-cells. Andrographolide also block the production of TNF-alpha, IL-12. ,
Paper: Plant Derived Immunomodulators; A Critical Review. Akey Krishna Swaroop, et al. Adv Pharm Bull. 2022 Aug;12(4):712-729. PMC9675921, F4
Pathway figure: Plant Derived Immunomodulators; A Critical Review
